Pathway figure: Model of ERK1 activation with respect to G protein signaling pathways
Paper: The Dictyostelium MAPK ERK1 is phosphorylated in a secondary response to early developmental signaling. David J. Schwebs, et al. Cell Signal. ;27(1):147-155. PMC4314436, F10
Possible Homo sapiens genes, matched automatically to the figure's text: ETFA, MAPK1, MAPK3

Caption: Model of ERK1 activation with respect to G protein signaling pathways. Signals mediated by G protein signaling pathways in response to cAMP and folate activate ERK2 but then later lead to the activation of ERK1 in a secondary response. ERK1 can also be activated through intercellular signaling. The Gα5-mediated signaling pathway can down regulate ERK1 function but not through changing the phosphorylated state of ERK1.
